An enzyme

[Reaction]
ATP + H2O + Cd2+[side 1] = ADP + phosphate + Cd2+[side 2]

[Substrates]
ATP; H2O; Cd2+[side 1]

[Products]
ADP; phosphate; Cd2+[side 2]

This enzyme is Cd2+-exporting ATPase.
EC 7.2.2.21
Class: Translocases > Catalysing the translocation of inorganic cations > Linked to the hydrolysis of a nucleoside triphosphate
Systematic name: ATP phosphohydrolase (Cd2+-exporting)
Also called: cadmium-translocating P-type ATPase; cadmium-exporting ATPase

[Comment]
A P-type ATPase that undergoes covalent phosphorylation during the transport cycle. This enzyme occurs in protozoa, fungi and plants.

[Orthologs]
Cd2+-exporting ATPase (PCA1, CAD2, K01532): budding yeast PCA1
Zn2+/Cd2+-exporting ATPase (zntA, K01534): Arabidopsis HMA4, HMA2, HMA3, HMA1; E. coli zntA

[History]
EC 7.2.2.21 created 2000 as EC 3.6.3.3, transferred 2019 to EC 7.2.2.21

[References]
Silver S and Ji G. Newer systems for bacterial resistances to toxic heavy metals. Environ Health Perspect 102 Suppl 3:107-13 (1994) PMID:7843081
Tsai KJ and Linet AL. Formation of a phosphorylated enzyme intermediate by the cadA Cd(2+)-ATPase. Arch Biochem Biophys 305:267-70 (1993) PMID:8373163
